EC 1.13.11.52: indoleamine 2,3-dioxygenase (BRENDA) (part 9 of 19)
Reaction: D-tryptophan + O2 = N-formyl-D-kynurenine
KM in Homo sapiens: 0.0054 mM for L-tryptophan (NADPH-cytochrome P450 reductase-supported oxidation, in the presence of 0.001 mM methylene blue and 250 nM cytochrome b5, in PBS buffer (pH 7.4), at 37°C) [Pearson 2010]; 0.0124 mM for L-tryptophan (NADPH-cytochrome P450 reductase-supported oxidation, in the presence of 0.01 mM methylene blue and 250 nM cytochrome b5, in PBS buffer (pH 7.4), at 37°C) [Pearson 2010]; 0.0129 mM for L-tryptophan (NADPH-cytochrome P450 reductase-supported oxidation, in the presence of 0.01 mM methylene blue and in the absence of cytochrome b5, in PBS buffer (pH 7.4), at 37°C) [Pearson 2010]; 0.0224 mM for L-tryptophan (NADPH-cytochrome P450 reductase-supported oxidation, in the presence of 0.03 mM methylene blue and 250 nM cytochrome b5, in PBS buffer (pH 7.4), at 37°C) [Pearson 2010]; 0.0279 mM for L-tryptophan (NADPH-cytochrome P450 reductase-supported oxidation, in the presence of 0.03 mM methylene blue and in the absence of cytochrome b5, in PBS buffer (pH 7.4), at 37°C) [Pearson 2010]; 0.015 mM for L-tryptophan (pH and temperature not specified in the publication) [Capece 2010]; 2.6 mM for D-tryptophan (pH and temperature not specified in the publication) [Capece 2010]; 0.119 mM for L-tryptophan (pH 7.0, 25°C, mutant T342A) [Capece 2011]; 0.12 mM for L-tryptophan (pH 7.0, 25°C, wild-type enzyme) [Capece 2011]; 0.159 mM for D-tryptophan (pH 7.0, 25°C, mutant T342A) [Capece 2011]; 0.26 mM for D-tryptophan (pH 7.0, 25°C, wild-type enzyme) [Capece 2011]; 0.0141 mM for L-tryptophan (pH 7.0, 22°C, IDO2) [Meininger 2011]; kinetics of IDO-catalyzed indole oxidation as supported by H2O2, overview. The rate of disappearance of indole as a function of [H2O2] in the IDOFe3+-catalyzed reaction exhibits Michaelis-Menten behavior, with Km of about 1.1 mM for peroxide [indole] [Kuo 2012]; Michaelis-Menten kinetics [Pantouris 2014, Yamamoto 2014]; 0.006 mM for 5-fluoro-DL-tryptophan (pH 6.5, 25°C, recombinant enzyme IDO1) [Pantouris 2014]; 0.017 mM for 5-hydroxy-L-tryptophan (pH 6.5, 25°C, recombinant enzyme IDO1) [Pantouris 2014]; 0.0209 mM for L-tryptophan (pH 6.5, 25°C, recombinant enzyme IDO1) [Pantouris 2014]; 0.07 mM for 1-methyl-L-tryptophan (pH 6.5, 25°C, recombinant enzyme IDO1) [Pantouris 2014]; 0.098 mM for 5-methyl-DL-tryptophan (pH 6.5, 25°C, recombinant enzyme IDO1) [Pantouris 2014]; 0.296 mM for D-tryptophan (pH 6.5, 25°C, recombinant enzyme IDO1) [Pantouris 2014]; 0.547 mM for 5-methoxy-DL-tryptophan (pH 7.5, 25°C, recombinant enzyme IDO2) [Pantouris 2014]
KM in Homo sapiens: 0.66 mM for 1-methyl-D-tryptophan (pH 6.5, 25°C, recombinant enzyme IDO1) [Pantouris 2014]; 0.696 mM for 1-methyl-L-tryptophan (pH 7.5, 25°C, recombinant enzyme IDO2) [Pantouris 2014]; 0.747 mM for 1-methyl-D-tryptophan (pH 7.5, 25°C, recombinant enzyme IDO2) [Pantouris 2014]; 1.57 mM for 5-methyl-DL-tryptophan (pH 7.5, 25°C, recombinant enzyme IDO2) [Pantouris 2014]; 1.768 mM for 5-fluoro-DL-tryptophan (pH 7.5, 25°C, recombinant enzyme IDO2) [Pantouris 2014]; 3.457 mM for 6-methyl-DL-tryptophan (pH 7.5, 25°C, recombinant enzyme IDO2) [Pantouris 2014]; 3.609 mM for D-tryptophan (pH 7.5, 25°C, recombinant enzyme IDO2) [Pantouris 2014]; 6.809 mM for L-tryptophan (pH 7.5, 25°C, recombinant enzyme IDO2) [Pantouris 2014]; stopped-flow and Michaelis-Menten steady-state kinetic measurements, kinetic model for catalytic dioxygenation of L-Trp by hIDO1, detailed overview. At low O2, the reversibility of the first step is essential for accurate reproduction of experimental O2 kcat/KM ratios [Kolawole 2015]; 0.023 mM for L-tryptophan (recombinant wild-type enzyme, pH 7.4, 25°C) [Alvarez 2016]; 0.112 mM for L-tryptophan (recombinant mutant T379A, pH 7.4, 25°C) [Alvarez 2016]; bimolecular CO association rate coefficients, 22°C [Nienhaus 2017]; steadystate, pre-steady-state and stopped-flow kinetics [Booth 2015]; 0.074 mM for L-tryptophan (pH 6.5, 37°C) [Yuasa 2015]; 0.02 mM for L-tryptophan (pH and temperature not specified in the publication) [Gonzalez Esquivel 2017]; 0.0526 mM for L-tryptophan (pH 6.5, 37°C, recombinant His-tagged enzyme) [Yamamoto 2014]; 0.0745 mM for L-tryptophan (pH 6.5, 37°C, recombinant His-tagged enzyme in presence of inhibitor galanal) [Yamamoto 2014]
kcat in Homo sapiens: 0.065 s-1 for 5-hydroxy-L-tryptophan [Littlejohn 2000]; 1.55 s-1 for L-Trp [Littlejohn 2000]; 2.07 s-1 for D-Trp [Littlejohn 2000]; 0.025 s-1 for 5-hydroxy-tryptophan [Basran 2008]; 0.18 s-1 for 5-fluoro-tryptophan [Basran 2008]; 0.76 s-1 for 5-fluoro-tryptophan [Basran 2008]; 1.4 s-1 for L-tryptophan [Basran 2008, Rafice 2009]; 3.78 s-1 for 5-methyl-tryptophan [Basran 2008]; 3.93 s-1 for D-tryptophan [Basran 2008]; 0.2 s-1 for D-tryptophan (pH 7.0) [Batabyal 2007]; 2.1 s-1 for L-tryptophan (pH 7.0) [Batabyal 2007]; 0.064 s-1 for 1-methyl-L-tryptophan [Lu 2009]; 2.9 s-1 for O2 [Lu 2009]; 3.1 s-1 for L-tryptophan [Lu 2009]; 3.2 s-1 for L-tryptophan (in the presence of 2.5 mM 3-indole ethanol) [Lu 2009]; 3.5 s-1 for L-tryptophan (in the presence of 5.1 mM 3-indole ethanol) [Lu 2009]; 5.9 s-1 for D-tryptophan [Lu 2009]; 0.04 s-1 for L-tryptophan (H76A mutant enzyme, pH 8.0, normal atmospheric conditions) [Fukumura 2009]; 0.6 s-1 for L-tryptophan (pH 7.0, normal atmospheric conditions) [Fukumura 2009]; 3.04 s-1 for L-tryptophan (Y42F mutant enzyme, pH 8.0, normal atmospheric conditions) [Fukumura 2009]; 6.12 s-1 for L-tryptophan (pH 8.0, normal atmospheric conditions) [Fukumura 2009]; 0.87 s-1 for L-tryptophan (NADPH-cytochrome P450 reductase-supported oxidation, in the absence of methylene blue and cytochrome b5, in PBS buffer (pH 7.4), at 37°C) [Pearson 2010]; 1.3 s-1 for L-tryptophan (NADPH-cytochrome P450 reductase-supported oxidation, in the presence of 0.0001 mM methylene blue and in the absence of cytochrome b5, in PBS buffer (pH 7.4), at 37°C) [Pearson 2010]; 1.7 s-1 for L-tryptophan (NADPH-cytochrome P450 reductase-supported oxidation, in the absence of methylene blue and in the presence of 250 nM cytochrome b5, in PBS buffer (pH 7.4), at 37°C) [Pearson 2010]; 2.2 s-1 for L-tryptophan (NADPH-cytochrome P450 reductase-supported oxidation, in the presence of 0.0001 mM methylene blue and 250 nM cytochrome b5, in PBS buffer (pH 7.4), at 37°C) [Pearson 2010]; 2.5 s-1 for L-tryptophan (NADPH-cytochrome P450 reductase-supported oxidation, in the presence of 0.0005 mM methylene blue and in the absence of cytochrome b5, in PBS buffer (pH 7.4), at 37°C) [Pearson 2010]; 3 s-1 for L-tryptophan (NADPH-cytochrome P450 reductase-supported oxidation, in the presence of 0.001 mM methylene blue and in the absence of cytochrome b5, in PBS buffer (pH 7.4), at 37°C) [Pearson 2010]; 3.4 s-1 for L-tryptophan (NADPH-cytochrome P450 reductase-supported oxidation, in the presence of 0.0005 mM methylene blue and 250 nM cytochrome b5, in PBS buffer (pH 7.4), at 37°C) [Pearson 2010]
kcat in Homo sapiens: 4.2 s-1 for L-tryptophan (NADPH-cytochrome P450 reductase-supported oxidation, in the presence of 0.001 mM methylene blue and 250 nM cytochrome b5, in PBS buffer (pH 7.4), at 37°C) [Pearson 2010]; 6.4 s-1 for L-tryptophan (NADPH-cytochrome P450 reductase-supported oxidation, in the presence of 0.01 mM methylene blue and in the absence of cytochrome b5, in PBS buffer (pH 7.4), at 37°C) [Pearson 2010]; 8.1 s-1 for L-tryptophan (NADPH-cytochrome P450 reductase-supported oxidation, in the presence of 0.03 mM methylene blue and in the absence of cytochrome b5, in PBS buffer (pH 7.4), at 37°C) [Pearson 2010]; 10 s-1 for L-tryptophan (NADPH-cytochrome P450 reductase-supported oxidation, in the presence of 0.01 mM methylene blue and 250 nM cytochrome b5, in PBS buffer (pH 7.4), at 37°C) [Pearson 2010]; 12 s-1 for L-tryptophan (NADPH-cytochrome P450 reductase-supported oxidation, in the presence of 0.03 mM methylene blue and 250 nM cytochrome b5, in PBS buffer (pH 7.4), at 37°C) [Pearson 2010]; 0.082 s-1 for D-tryptophan (pH 7.0, 25°C, mutant T342A) [Capece 2011]; 0.101 s-1 for L-tryptophan (pH 7.0, 25°C, mutant T342A) [Capece 2011]; 0.2 s-1 for D-tryptophan (pH 7.0, 25°C, wild-type enzyme) [Capece 2011]; 2.24 s-1 for L-tryptophan (pH 7.0, 25°C, wild-type enzyme) [Capece 2011]; 1 s-1 for L-tryptophan (pH 7.0, 22°C, IDO2) [Meininger 2011]; 0.0052 s-1 for 1-methyl-D-tryptophan (pH 7.5, 25°C, recombinant enzyme IDO2) [Pantouris 2014]; 0.0103 s-1 for D-tryptophan (pH 7.5, 25°C, recombinant enzyme IDO2) [Pantouris 2014]; 0.011 s-1 for 1-methyl-L-tryptophan (pH 7.5, 25°C, recombinant enzyme IDO2) [Pantouris 2014]; 0.025 s-1 for 5-hydroxy-L-tryptophan (pH 6.5, 25°C, recombinant enzyme IDO1) [Pantouris 2014]; 0.049 s-1 for 5-fluoro-DL-tryptophan (pH 7.5, 25°C, recombinant enzyme IDO2) [Pantouris 2014]; 0.062 s-1 for 1-methyl-L-tryptophan (pH 6.5, 25°C, recombinant enzyme IDO1) [Pantouris 2014]; 0.095 s-1 for 1-methyl-D-tryptophan (pH 6.5, 25°C, recombinant enzyme IDO1) [Pantouris 2014]; 0.103 s-1 for L-tryptophan (pH 7.5, 25°C, recombinant enzyme IDO2) [Pantouris 2014]; 0.108 s-1 for 6-methyl-DL-tryptophan (pH 7.5, 25°C, recombinant enzyme IDO2) [Pantouris 2014]; 0.161 s-1 for 5-methoxy-DL-tryptophan (pH 7.5, 25°C, recombinant enzyme IDO2) [Pantouris 2014]; 0.36 s-1 for 5-methyl-DL-tryptophan (pH 7.5, 25°C, recombinant enzyme IDO2) [Pantouris 2014]; 0.76 s-1 for 5-fluoro-DL-tryptophan (pH 6.5, 25°C, recombinant enzyme IDO1) [Pantouris 2014]; 2.7 s-1 for D-tryptophan (pH 6.5, 25°C, recombinant enzyme IDO1) [Pantouris 2014]
kcat in Homo sapiens: 2.97 s-1 for L-tryptophan (pH 6.5, 25°C, recombinant enzyme IDO1) [Pantouris 2014]; 3.78 s-1 for 5-methyl-DL-tryptophan (pH 6.5, 25°C, recombinant enzyme IDO1) [Pantouris 2014]; 0.87 s-1 for L-tryptophan (recombinant mutant T379A, pH 7.4, 25°C) [Alvarez 2016]; 4.3 s-1 for L-tryptophan (recombinant wild-type enzyme, pH 7.4, 25°C) [Alvarez 2016]
kcat/KM in Homo sapiens: 290 mM-1 s-1 for L-tryptophan (NADPH-cytochrome P450 reductase-supported oxidation, in the presence of 0.03 mM methylene blue and in the absence of cytochrome b5, in PBS buffer (pH 7.4), at 37°C) [Pearson 2010]; 490 mM-1 s-1 for L-tryptophan (NADPH-cytochrome P450 reductase-supported oxidation, in the presence of 0.01 mM methylene blue and in the absence of cytochrome b5, in PBS buffer (pH 7.4), at 37°C) [Pearson 2010]; 540 mM-1 s-1 for L-tryptophan (NADPH-cytochrome P450 reductase-supported oxidation, in the presence of 0.03 mM methylene blue and 250 nM cytochrome b5, in PBS buffer (pH 7.4), at 37°C) [Pearson 2010]; 610 mM-1 s-1 for L-tryptophan (NADPH-cytochrome P450 reductase-supported oxidation, in the presence of 0.001 mM methylene blue and in the absence of cytochrome b5, in PBS buffer (pH 7.4), at 37°C) [Pearson 2010]; 640 mM-1 s-1 for L-tryptophan (NADPH-cytochrome P450 reductase-supported oxidation, in the presence of 0.0005 mM methylene blue and in the absence of cytochrome b5, in PBS buffer (pH 7.4), at 37°C) [Pearson 2010]; 740 mM-1 s-1 for L-tryptophan (NADPH-cytochrome P450 reductase-supported oxidation, in the presence of 0.001 mM methylene blue and 250 nM cytochrome b5, in PBS buffer (pH 7.4), at 37°C) [Pearson 2010]; 760 mM-1 s-1 for L-tryptophan (NADPH-cytochrome P450 reductase-supported oxidation, in the presence of 0.0001 mM methylene blue and in the absence of cytochrome b5, in PBS buffer (pH 7.4), at 37°C) [Pearson 2010]; 800 mM-1 s-1 for L-tryptophan (NADPH-cytochrome P450 reductase-supported oxidation, in the presence of 0.01 mM methylene blue and 250 nM cytochrome b5, in PBS buffer (pH 7.4), at 37°C) [Pearson 2010]; 850 mM-1 s-1 for L-tryptophan (NADPH-cytochrome P450 reductase-supported oxidation, in the presence of 0.0005 mM methylene blue and 250 nM cytochrome b5, in PBS buffer (pH 7.4), at 37°C) [Pearson 2010]; 1000 mM-1 s-1 for L-tryptophan (NADPH-cytochrome P450 reductase-supported oxidation, in the presence of 0.0001 mM methylene blue and 250 nM cytochrome b5, in PBS buffer (pH 7.4), at 37°C) [Pearson 2010]; 1100 mM-1 s-1 for L-tryptophan (NADPH-cytochrome P450 reductase-supported oxidation, in the absence of methylene blue and in the presence of 250 nM cytochrome b5, in PBS buffer (pH 7.4), at 37°C) [Pearson 2010]; 1200 mM-1 s-1 for L-tryptophan (NADPH-cytochrome P450 reductase-supported oxidation, in the absence of methylene blue and cytochrome b5, in PBS buffer (pH 7.4), at 37°C) [Pearson 2010]; 4.5 mM-1 s-1 for L-tryptophan (pH 7.0, 22°C, IDO2) [Meininger 2011]
kcat/KM in Homo sapiens: 70.9 mM-1 s-1 for L-tryptophan (pH 7.0, 22°C, IDO1) [Meininger 2011]; 0.0028 mM-1 s-1 for D-tryptophan (pH 7.5, 25°C, recombinant enzyme IDO2) [Pantouris 2014]; 0.007 mM-1 s-1 for 1-methyl-D-tryptophan (pH 7.5, 25°C, recombinant enzyme IDO2) [Pantouris 2014]; 0.015 mM-1 s-1 for L-tryptophan (pH 7.5, 25°C, recombinant enzyme IDO2) [Pantouris 2014]; 0.016 mM-1 s-1 for 1-methyl-L-tryptophan (pH 7.5, 25°C, recombinant enzyme IDO2) [Pantouris 2014]; 0.028 mM-1 s-1 for 5-fluoro-DL-tryptophan (pH 7.5, 25°C, recombinant enzyme IDO2) [Pantouris 2014]; 0.031 mM-1 s-1 for 6-methyl-DL-tryptophan (pH 7.5, 25°C, recombinant enzyme IDO2) [Pantouris 2014]; 0.229 mM-1 s-1 for 5-methyl-DL-tryptophan (pH 7.5, 25°C, recombinant enzyme IDO2) [Pantouris 2014]; 0.294 mM-1 s-1 for 5-methoxy-DL-tryptophan (pH 7.5, 25°C, recombinant enzyme IDO2) [Pantouris 2014]
Specific activity in Homo sapiens: 2.48 µmol/min/mg (kynurenine, 50 mM potassium phosphate buffer (pH 6.5), 20 mM ascorbic acid, 0.2 mg/ml catalase, 0.01 mM methylene blue, 0.4 mM tryptophan, 37°C, 10-60 min) [Littlejohn 2000]; 2.58 µmol/min/mg [Littlejohn 2000]; 0.0142 nmol/mg/lens, assay in 50 mM potassium phosphate buffer (pH 6.5), 20 mM ascorbic acid, 0.01 mM methylene blue, 0.1 mg/ml catalase, 0.4 mM L-tryptophan, 90 min, 37°C [Takikawa 2001]; 0.072 µmol/min/mg (assuming an average wet weight of the lens of 0.2 g, assay in 50 mM potassium phosphate buffer (pH 6.5), 20 mM ascorbic acid, 0.01 mM methylene blue, 0.1 mg/ml catalase, 0.4 mM L-tryptophan, 90 min, 37°C) [Takikawa 2001]; 0.000598 µmol/min/mg (supernatant, 0.8 mM L-tryptophan, 40 mM ascorbic acid, 0.02 mM methylene blue, 200 units/ml catalase, 100 mM potassium phosphate buffer, pH 6.5, 37°C, 30 min) [Kudo 2000]; 0.38 µmol/min/mg [Ferry 2005]; 2.67 µmol/min/mg [Austin 2004]; 2.67 µmol/min/mg (kynurenine, 50 mM potassium phosphate buffer (pH 6.5), 20 mM ascorbic acid, 0.2 mg/ml catalase, 0.01 mM methylene blue, 0.4 mM tryptophan, 37°C, 60 min) [Austin 2004]; 0.022 µmol/min/mg (sample 14 of 22 cervical mucus sampples, determined by HPLC/UV detection, reaction mixture include 0.025 mM methylene blue, 20 mM ascorbic acid, 0.04 mM L-tryptophan solution, 0.05 ml catalase and 50 mM potassium phosphate buffer (pH 6.5), 30 min, 37°C) [Sedlmayr 2002]; 0.024 µmol/min/mg (sample 17 of 22 cervical mucus sampples, determined by HPLC/UV detection, reaction mixture include 0.025 mM methylene blue, 20 mM ascorbic acid, 0.04 mM L-tryptophan solution, 0.05 ml catalase and 50 mM potassium phosphate buffer (pH 6.5), 30 min, 37°C) [Sedlmayr 2002]; 0.474 µmol/min/mg (sample 11 of 22 cervical mucus sampples, determined by HPLC/UV detection, reaction mixture include 0.025 mM methylene blue, 20 mM ascorbic acid, 0.04 mM L-tryptophan solution, 0.05 ml catalase and 50 mM potassium phosphate buffer (pH 6.5), 30 min, 37°C) [Sedlmayr 2002]; 0.479 µmol/min/mg (sample 19 of 22 cervical mucus sampples, determined by HPLC/UV detection, reaction mixture include 0.025 mM methylene blue, 20 mM ascorbic acid, 0.04 mM L-tryptophan solution, 0.05 ml catalase and 50 mM potassium phosphate buffer (pH 6.5), 30 min, 37°C) [Sedlmayr 2002]; 0.636 µmol/min/mg (sample 15 of 22 cervical mucus sampples, determined by HPLC/UV detection, reaction mixture include 0.025 mM methylene blue, 20 mM ascorbic acid, 0.04 mM L-tryptophan solution, 0.05 ml catalase and 50 mM potassium phosphate buffer (pH 6.5), 30 min, 37°C) [Sedlmayr 2002]
Specific activity in Homo sapiens: 0.689 µmol/min/mg (sample 21 of 22 cervical mucus sampples, determined by HPLC/UV detection, reaction mixture include 0.025 mM methylene blue, 20 mM ascorbic acid, 0.04 mM L-tryptophan solution, 0.05 ml catalase and 50 mM potassium phosphate buffer (pH 6.5), 30 min, 37°C) [Sedlmayr 2002]; 0.913 µmol/min/mg (sample 13 of 22 cervical mucus sampples, determined by HPLC/UV detection, reaction mixture include 0.025 mM methylene blue, 20 mM ascorbic acid, 0.04 mM L-tryptophan solution, 0.05 ml catalase and 50 mM potassium phosphate buffer (pH 6.5), 30 min, 37°C) [Sedlmayr 2002]; 0.000011 µmol/min/mg (pulmonary IDO activity in pneumothorax patients) [Yasui 1986]; 0.000014 µmol/min/mg (pulmonary IDO activity in benign tumor patient) [Yasui 1986]; 0.000015 µmol/min/mg (pulmonary IDO activity in tuberculosis patient) [Yasui 1986]; 0.000039 µmol/min/mg (pulmonary IDO activity in bronchiectasis patient) [Yasui 1986]; 0.00005 µmol/min/mg (pulmonary IDO activity in lung cancer patients) [Yasui 1986]; 0.000067 µmol/min/mg (pulmonary IDO activity in pulmonary abscess patient) [Yasui 1986]; 0.00033 µmol/min/mg (crude extract of human lung slices treated with gamma-IFN) [Yasui 1986]; 4.7 µmol/min/mg [Austin 2009]
Function in Homo sapiens: physiological function (IDO is an immunoregulatory enzyme that is implicated in suppressing T-cell immunity in normal and pathological settings. IDO5-specific T cells are specifically able to kill IDO-expressing cells. IDO-specific T cells boost viral immunity) [Soerensen 2011]; physiological function (indoleamine 2,3-dioxygenase is critical for regulating immune responses and suppression of inflammation. In human chronic granulomatous disease, IDO metabolic activity is intact) [Juergens 2010]; physiological function (indoleamine 2,3-dioxygenase activity is implicated in the promotion of tolerance to tumors and in autoimmune and inflammatory conditions, itplays a role in arthritis, ischemia-reperfusion injury, haemostatic system, sepsis, atherosclerosis, diabetes, and gut, allergy, and airway inflammation) [Di Pucchio 2010]; malfunction (IDO inhibition significantly affects the ability of CD103+ denxritic cells to promote conversion of naive T cells into Foxp3+Tregs while the ability of CD103- cells is unaffected. IDO inhibition impinges on the development of oral tolerance) [Matteoli 2010]; physiological function (indoleamine 2,3-dioxygenase is an enzyme involved in tryptophan catabolism with immunosuppressive effects influencing T regulatory/T effector cell balance and oral tolerance induction) [Matteoli 2010]; physiological function (the induction of IDO by interferon-gamma in HLE-B3 cells causes increases in intracellular reactive oxygen species, cytosolic cytochrome c and caspase-3 activity, along with a decrease in protein-free thiol content, are accompanied by apoptosis. IDO-mediated kynurenine formation plays a role in cataract formation related to chronic inflammation) [Mailankot 2010]; physiological function (IDO-1 is one of the key players involved in the pathogenesis of Alzheimer's disease) [Yu 2010]; metabolism (IDO catalyzes the initial and rate-limiting step in the catabolism of tryptophan along the kynurenine pathway) [Roehrig 2010]; physiological function (IDO inhibits lymphocyte proliferation induced by lectins) [Avril 2010]; physiological function (indoleamine 2,3-dioxygenase mediates the antiviral effect of interferon-gamma against hepatitis B virus in human hepatocyte-derived cells, indoleamine 2,3-dioxygenase efficiently reduces the level of intracellular hepatitis B virus DNA without altering the steady-state level of viral RNA) [Mao 2011]; physiological function (IDO is central in the regulation of immune responses) [Mouratidis 2010]
Function in Homo sapiens: metabolism (IDO is the first and rate-limiting enzyme in the kynurenine pathway) [Orabona 2011]; physiological function (IDO is involved in the maintenance of immune tolerance at the maternal-fetal interface) [Orabona 2011]; metabolism (three enzymes are now known to catalyze the first and rate-limiting step in the catabolism of tryptophan along the kynurenine pathway: tryptophan 2,3-dioxygenase, indoleamine 2,3-dioxygenase subsequently and a third enzyme, indoleamine 2,3-dioxygenase 2. The kynurenine pathway is a major route for NAD+ synthesis. The pathway is implicated in many disorders and/or their complications, including cerebral malaria, neurological and neurodegenerative diseases) [Fatokun 2013]; transcription of the IDO2 gene is complex. IDO1 expression is found in most tissues and is regulated by immunological signals, including interferon-gamma, lipopolysaccharide and tumor necrosis factor [Fatokun 2013]; physiological function (in mammals, IDO1 acts as a defence molecule in combating bacterial and viral infections, as its expression is up-regulated by cytokines such as IFN-gamma, leading to local depletion of L-Trp and causing inhibition of pathogen growth) [Fatokun 2013]; molecular dynamics simulation studies, overview. Structural role of T342 in controlling the substrate stereoselectivity of the enzyme [Capece 2011]; physiological function (the enzyme is responsible for L-Trp processing that ultimately leads to the biosynthesis of NAD+ and NADP+) [Capece 2011]; metabolism (indoleamine 2,3-dioxygenase catalyzes the first step in tryptophan breakdown along the kynurenine pathway) [Meininger 2011]; IDO1 and IDO2 have different kinetic parameters and different inhibition profiles [Meininger 2011]; malfunction (hemodialysis patients characterized by impaired adaptive immunity, exhibit increased IDO expression, further enhanced in the non-responders to hepatitis B virus vaccination) [Eleftheriadis 2012]; metabolism (indoleamine 2,3-dioxygenase catalyses the initial rate-limiting step of tryptophan degradation along the kynurenine pathway) [Eleftheriadis 2012]; physiological function (indoleamine 2,3-dioxygenase suppresses adaptive immunity. It induces T-cell differentiation to regulatory T-cells through tryptophan depletion and/or kynurenine pathway products. The enzyme decreases glucose uptake by stimulated lymphocytes, increases mitochondrial function in stimulated lymphocytes, decreases aerobic glycolysis in stimulated lymphocytes, and induces the production of the immunosuppressive cytokine IL-10 by stimulated lymphocytes. Effect of IDO on glucose metabolism of lymphocytes, overview) [Eleftheriadis 2012]
Function in Homo sapiens: H2O2 activates the peroxidase function to induce protein oxidation and inhibit dioxygenase activity, overview. Dioxygenase inhibition correlated with IDO-catalyzed H2O2 consumption, compound I-mediated formation of protein-centered radicals, altered protein secondary structure, and opening of the distal heme pocket to promote nonproductive substrate binding, inhibited by L-Trp, the heme ligand cyanide, or free radical scavengers [Freewan 2013]; physiological function (heme enzyme indoleamine 2,3-dioxygenase is a key regulator of immune responses through catalyzing L-tryptophan oxidation. Peroxidase-mediated dioxygenase inactivation, NO consumption, or protein nitration may modulate the biological actions of IDO expressed in inflammatory tissues where the levels of H2O2 and NO are elevated and L-Trp is low) [Freewan 2013]; metabolism (tryptophan 2,3 dioxygenase is the key regulatory enzyme of the kynurenine pathway) [Wu 2013]; metabolism (indoleamine 2,3-dioxygenase-2 (IDO2) is one of three enzymes, alongside tryptophan 2,3-dioxygenase (EC 1.13.11.11) and indoleamine 2,3-dioxygenase (IDO1), that catalyse dioxygenation of L-tryptophan as the first step in the kynurenine pathway) [Pantouris 2014]; human indoleamine 2,3-dioxygenase-2 substrate specificity and inhibition characteristics are distinct from those of indoleamine 2,3-dioxygenase-1 [Pantouris 2014]; physiological function (the enzyme IDO2 might have an immunomodulatory role unrelated to that of IDO1) [Pantouris 2014]; physiological function (the cytokine-inducible extrahepatic human indoleamine 2,3-dioxygenase (hIDO1) catalyzes the first step of the kynurenine pathway. Immunosuppressive activity of hIDO1 in tumor cells weakens host T-cell immunity, contributing to the progression of cancer) [Kolawole 2015]; conformational dynamics in three-dimensional structure of hIDO, and structure-function analysis, modeling using structures PDB IDs 2D0T, 2NW8, and 2X67, overview. Flexible active site loop in human indoleamine 2,3-dioxygenase [Alvarez 2016]; important amino acid residues that stabilize the substrate in the active site: a cluster of small side chain residues at positions 260-265 ensures structural flexibility of the binding site. Thr379 and Arg231 are key residues acting in concert to bind the substrate. Thr379 is the final residue of a disordered loop, the neighboring Gly380 is 20 A away from the heme iron. Residues Ser167, Phe226, Phe227, and Arg231 may play critical roles. Stucture-function analysis by spectrocopic methods, overview. The hIDO1 distal heme pocket is in part lined by a sequence of residues with small side chains (residues 260-265: AGGSAG) rendering structural flexibility to the active site, which may be required to accommodate the substrate [Nienhaus 2017]

References:
[Littlejohn 2000] Littlejohn, T.K.; Takikawa, O.; Skylas, D.; Jamie, J.F.; Walker, M.J.; Truscott, R.J.W. Expression and purification of recombinant human indoleamine 2,3-dioxygenase (2000), Protein Expr. Purif., 19, 22-29.
[Takikawa 2001] Takikawa, O.; Littlejohn, T.K.; Truscott, R.J.W. Indoleamine 2,3-dioxygenase in the human lens, the first enzyme in the synthesis of UV filters (2001), Exp. Eye Res., 72, 271-277.
[Kudo 2000] Kudo, Y.; Boyd, C.A.R. Human placental indoleamine 2,3-dioxygenase: cellular localization and characterization of an enzyme preventing fetal rejection (2000), Biochim. Biophys. Acta, 1500, 119-124.
[Ferry 2005] Ferry, G.; Ubeaud, C.; Lambert, P.H.; Bertin, S.; Coge, F.; Chomarat, P.; Delagrange, P.; Serkiz, B.; Bouchet, J.P.; Truscott, R.J.W.; Boutin, J.A. Molecular evidence that melatonin is enzymatically oxidized in a different manner than tryptophan: investigations with both indoleamine 2,3-dioxygenase and myeloperoxidase (2005), Biochem. J., 388, 205-215.
[Austin 2004] Austin, C.J.; Mizdrak, J.; Matin, A.; Sirijovski, N.; Kosim-Satyaputra, P.; Willows, R.D.; Roberts, T.H.; Truscott, R.J.; Polekhina, G.; Parker, M.W.; Jamie, J.F. Optimised expression and purification of recombinant human indoleamine 2,3-dioxygenase (2004), Protein Expr. Purif., 37, 392-398.
[Sedlmayr 2002] Sedlmayr, P.; Blaschitz, A.; Wintersteiger, R.; Semlitsch, M.; Hammer, A.; MacKenzie, C.R.; Walcher, W.; Reich, O.; Takikawa, O.; Dohr, G. Localization of indoleamine 2,3-dioxygenase in human female reproductive organs and the placenta (2002), Mol. Hum. Reprod., 8, 385-391.
[Yasui 1986] Yasui, H.; Takai, K.; Yoshida, R.; Hayaishi, O. Interferon enhances tryptophan metabolism by inducing pulmonary indoleamine 2,3-dioxygenase: its possible occurrence in cancer patients (1986), Proc. Natl. Acad. Sci. USA, 83, 6622-6626.
[Austin 2009] Austin, C.J.; Astelbauer, F.; Kosim-Satyaputra, P.; Ball, H.J.; Willows, R.D.; Jamie, J.F.; Hunt, N.H. Mouse and human indoleamine 2,3-dioxygenase display some distinct biochemical and structural properties (2009), Amino Acids, 36, 99-106.
[Basran 2008] Basran, J.; Rafice, S.A.; Chauhan, N.; Efimov, I.; Cheesman, M.R.; Ghamsari, L.; Raven, E.L. A kinetic, spectroscopic, and redox study of human tryptophan 2,3-dioxygenase (2008), Biochemistry, 47, 4752-4760.
[Batabyal 2007] Batabyal, D.; Yeh, S.R. Human tryptophan dioxygenase: a comparison to indoleamine 2,3-dioxygenase (2007), J. Am. Chem. Soc., 129, 15690-15701.
[Rafice 2009] Rafice, S.A.; Chauhan, N.; Efimov, I.; Basran, J.; Raven, E.L. Oxidation of L-tryptophan in biology: a comparison between tryptophan 2,3-dioxygenase and indoleamine 2,3-dioxygenase (2009), Biochem. Soc. Trans., 37, 408-412.
[Lu 2009] Lu, C.; Lin, Y.; Yeh, S.R. Inhibitory substrate binding site of human indoleamine 2,3-dioxygenase (2009), J. Am. Chem. Soc., 131, 12866-12867.
[Fukumura 2009] Fukumura, E.; Sugimoto, H.; Misumi, Y.; Ogura, T.; Shiro, Y. Cooperative binding of L-trp to human tryptophan 2,3-dioxygenase: resonance Raman spectroscopic analysis (2009), J. Biochem., 145, 505-515.
[Pearson 2010] Pearson, J.T.; Siu, S.; Meininger, D.P.; Wienkers, L.C.; Rock, D.A. In vitro modulation of cytochrome P450 reductase supported indoleamine 2,3-dioxygenase activity by allosteric effectors cytochrome b5 and methylene blue (2010), Biochemistry, 49, 2647-2656.
[Soerensen 2011] Soerensen, R.B.; Hadrup, S.R.; Svane, I.M.; Hjortso, M.C.; Thor Straten, P.; Andersen, M.H. Indoleamine 2,3-dioxygenase specific, cytotoxic T cells as immune regulators (2011), Blood, 117, 2200-2210.
[Juergens 2010] Juergens, B.; Fuchs, D.; Reichenbach, J.; Heitger, A. Intact indoleamine 2,3-dioxygenase activity in human chronic granulomatous disease (2010), Clin. Immunol., 137, 1-4.
[Di Pucchio 2010] Di Pucchio, T.; Danese, S.; De Cristofaro, R.; Rutella, S. Inhibitors of indoleamine 2,3-dioxygenase: a review of novel patented lead compounds (2010), Expert Opin. Ther. Pat., 20, 229-250.
[Matteoli 2010] Matteoli, G.; Mazzini, E.; Iliev, I.D.; Mileti, E.; Fallarino, F.; Puccetti, P.; Chieppa, M.; Rescigno, M. Gut CD103+ dendritic cells express indoleamine 2,3-dioxygenase which influences T regulatory/T effector cell balance and oral tolerance induction (2010), Gut, 59, 595-604.
[Mailankot 2010] Mailankot, M.; Nagaraj, R.H. Induction of indoleamine 2,3-dioxygenase by interferon-gamma in human lens epithelial cells: apoptosis through the formation of 3-hydroxykynurenine (2010), Int. J. Biochem. Cell Biol., 42, 1446-1454.
[Yu 2010] Yu, C.J.; Zheng, M.F.; Kuang, C.X.; Huang, W.D.; Yang, Q. Oren-gedoku-to and its constituents with therapeutic potential in Alzheimers disease inhibit indoleamine 2, 3-dioxygenase activity in vitro (2010), J. Alzheimers Dis., 22, 257-266.
[Roehrig 2010] Roehrig, U.F.; Awad, L.; Grosdidier, A.; Larrieu, P.; Stroobant, V.; Colau, D.; Cerundolo, V.; Simpson, A.J.; Vogel, P.; Van den Eynde, B.J.; Zoete, V.; Michielin, O. Rational design of indoleamine 2,3-dioxygenase inhibitors (2010), J. Med. Chem., 53, 1172-1189.
[Avril 2010] Avril, T.; Saikali, S.; Vauleon, E.; Jary, A.; Hamlat, A.; De Tayrac, M.; Mosser, J.; Quillien, V. Distinct effects of human glioblastoma immunoregulatory molecules programmed cell death ligand-1 (PDL-1) and indoleamine 2,3-dioxygenase (IDO) on tumour-specific T cell functions (2010), J. Neuroimmunol., 225, 22-33.
[Mao 2011] Mao, R.; Zhang, J.; Jiang, D.; Cai, D.; Levy, J.M.; Cuconati, A.; Block, T.M.; Guo, J.T.; Guo, H. Indoleamine 2,3-dioxygenase mediates the antiviral effect of gamma interferon against hepatitis B virus in human hepatocyte-derived cells (2011), J. Virol., 85, 1048-1057.
[Mouratidis 2010] Mouratidis, P.X.; George, A.J. Transfection of indoleamine 2,3 dioxygenase in primary endothelial cells (2010), Methods Mol. Biol., 616, 149-159.
[Orabona 2011] Orabona, C.; Grohmann, U. Indoleamine 2,3-dioxygenase and regulatory function: tryptophan starvation and beyond (2011), Methods Mol. Biol., 677, 269-280.
[Capece 2010] Capece, L.; Arrar, M.; Roitberg, A.E.; Yeh, S.R.; Marti, M.A.; Estrin, D.A. Substrate stereo-specificity in tryptophan dioxygenase and indoleamine 2,3-dioxygenase (2010), Proteins, 78, 2961-2972.
[Fatokun 2013] Fatokun, A.A.; Hunt, N.H.; Ball, H.J. Indoleamine 2,3-dioxygenase 2 (IDO2) and the kynurenine pathway: characteristics and potential roles in health and disease (2013), Amino Acids, 45, 1319-1329.
[Capece 2011] Capece, L.; Lewis-Ballester, A.; Marti, M.A.; Estrin, D.A.; Yeh, S.R. Molecular basis for the substrate stereoselectivity in tryptophan dioxygenase (2011), Biochemistry, 50, 10910-10918.
[Meininger 2011] Meininger, D.; Zalameda, L.; Liu, Y.; Stepan, L.P.; Borges, L.; McCarter, J.D.; Sutherland, C.L. Purification and kinetic characterization of human indoleamine 2,3-dioxygenases 1 and 2 (IDO1 and IDO2) and discovery of selective IDO1 inhibitors (2011), Biochim. Biophys. Acta, 1814, 1947-1954.
[Eleftheriadis 2012] Eleftheriadis, T.; Pissas, G.; Karioti, A.; Antoniadi, G.; Liakopoulos, V.; Dafopoulou, K.; Pournaras, S.; Koukoulis, G.; Stefanidis, I. The indoleamine 2,3-dioxygenase inhibitor 1-methyl-tryptophan suppresses mitochondrial function, induces aerobic glycolysis and decreases interleukin-10 production in human lymphocytes (2012), Immunol. Invest., 41, 507-520.
[Freewan 2013] Freewan, M.; Rees, M.D.; Plaza, T.S.; Glaros, E.; Lim, Y.J.; Wang, X.S.; Yeung, A.W.; Witting, P.K.; Terentis, A.C.; Thomas, S.R. Human indoleamine 2,3-dioxygenase is a catalyst of physiological heme peroxidase reactions: implications for the inhibition of dioxygenase activity by hydrogen peroxide (2013), J. Biol. Chem., 288, 1548-1567.
[Wu 2013] Wu, W.; Nicolazzo, J.A.; Wen, L.; Chung, R.; Stankovic, R.; Bao, S.S.; Lim, C.K.; Brew, B.J.; Cullen, K.M.; Guillemin, G.J. Expression of tryptophan 2,3-dioxygenase and production of kynurenine pathway metabolites in triple transgenic mice and human Alzheimers disease brain (2013), PLoS ONE, 8, e59749.
[Kuo 2012] Kuo, H.H.; Mauk, A.G. Indole peroxygenase activity of indoleamine 2,3-dioxygenase (2012), Proc. Natl. Acad. Sci. USA, 109, 13966-13971.
[Pantouris 2014] Pantouris, G.; Serys, M.; Yuasa, H.J.; Ball, H.J.; Mowat, C.G. Human indoleamine 2,3-dioxygenase-2 has substrate specificity and inhibition characteristics distinct from those of indoleamine 2,3-dioxygenase-1 (2014), Amino Acids, 46, 2155-2163 .
[Kolawole 2015] Kolawole, A.O.; Hixon, B.P.; Dameron, L.S.; Chrisman, I.M.; Smirnov, V.V. Catalytic activity of human indoleamine 2,3-dioxygenase (hIDO1) at low oxygen (2015), Arch. Biochem. Biophys., 570, 47-57 .
[Alvarez 2016] Alvarez, L.; Lewis-Ballester, A.; Roitberg, A.; Estrin, D.A.; Yeh, S.R.; Marti, M.A.; Capece, L. Structural study of a flexible active site loop in human indoleamine 2,3-dioxygenase and its functional implications (2016), Biochemistry, 55, 2785-2793 .
[Nienhaus 2017] Nienhaus, K.; Nickel, E.; Nienhaus, G.U. Substrate binding in human indoleamine 2,3-dioxygenase 1 a spectroscopic analysis (2017), Biochim. Biophys. Acta, 1865, 453-463 .
[Booth 2015] Booth, E.S.; Basran, J.; Lee, M.; Handa, S.; Raven, E.L. Substrate oxidation by indoleamine 2,3-dioxygenase evidence for a common reaction mechanism (2015), J. Biol. Chem., 290, 30924-30930 .
[Yuasa 2015] Yuasa, H.J.; Ball, H.J. Efficient tryptophan-catabolizing activity is consistently conserved through evolution of TDO enzymes, but not IDO enzymes (2015), J. Exp. Zool. B, 324, 128-140 .
[Gonzalez Esquivel 2017] Gonzalez Esquivel, D.; Ramirez-Ortega, D.; Pineda, B.; Castro, N.; Rios, C.; Perez de la Cruz, V. Kynurenine pathway metabolites and enzymes involved in redox reactions (2017), Neuropharmacology, 112, 331-345 .
[Yamamoto 2014] Yamamoto, R.; Yamamoto, Y.; Imai, S.; Fukutomi, R.; Ozawa, Y.; Abe, M.; Matuo, Y.; Saito, K. Effects of various phytochemicals on indoleamine 2,3-dioxygenase 1 activity galanal is a novel, competitive inhibitor of the enzyme (2014), PLoS ONE, 9, e88789 .